Relations of Homo sapiens CXADR in Comparative Toxicogenomics Database, through Pathway Commons
Pathway Commons computed the links between genes from records about chemicals. Many just mean that two genes share a chemical or a treatment in the cited papers.

CXADR has its expression controlled by EDN1 [PMID 20392896]; NOG [PMID 27188386]; TGFB1 [PMID 30165855].
CXADR is affected by 17beta-estradiol [PMID 14699072, 18618240, 23557687, 30165855]; 2,3,7,8-tetrachlorodibenzodioxine [PMID 20106945, 21724226, 33387578]; 2-palmitoylglycerol [PMID 37199045]; 5-aza-2'-deoxycytidine [PMID 18618240]; Arsenic [PMID 25304211]; Lactic Acid [PMID 30851411]; S-(1,2-dichlorovinyl)-L-cysteine [PMID 35811015]; Zinc deficiency [PMID 18593933]; benzo[a]pyrene [PMID 19770486, 20106945, 21632981, 21839799, 22228805, 27901495]; benzo[a]pyrene diol epoxide I [PMID 19150397, 20018196, 20382639]; bisphenol A [PMID 31601247]; bosentan [PMID 20392896]; butanal [PMID 26079696]; butyric acid [PMID 34581912]; caffeine [PMID 35688186]; calcitriol [PMID 16002434, 21592394]; clothianidin [PMID 29044138]; copper(II) sulfate [PMID 19549813]; crocidolite asbestos [PMID 18687144]; cyclosporin A [PMID 19770486, 20106945, 25562108, 27989131]; dorsomorphin [PMID 27188386]; doxorubicin [PMID 29803840]; fulvestrant [PMID 31601247]; ivermectin [PMID 32959892]; lipopolysaccharide [PMID 35811015].
CXADR is affected by nickel dichloride [PMID 17312168]; nickel sulfate [PMID 22714537]; paracetamol [PMID 29067470, 33387578]; raloxifene hydrochloride [PMID 14699072]; sunitinib [PMID 31533062]; tamoxifen [PMID 18618240]; tert-butyl hydroperoxide [PMID 15336504]; testosterone [PMID 21592394]; torcetrapib [PMID 23228038]; trichostatin A [PMID 18618240, 24935251, 26272509, 27188386]; valproic acid [PMID 23179753, 28001369, 29501571]; valsartan [PMID 20392896].